C6a-C8y:O6a+*-*+C8y:C2b+O6a-C8x+O1a; C6a-C8y:O6a+*-*+C8y:C8y+O6a-C8y+O1a
KEGG reaction class RC02092 (atom-type changes at the reaction centre, the different atoms and the matched atoms)

Substrate-product pairs
1,2-Anthracenediol / 3-(2-Carboxyvinyl)naphthalene-2-carboxylic acid

Reactions
1,2-Anthracenediol + Oxygen <=> 3-(2-Carboxyvinyl)naphthalene-2-carboxylic acid (R07702)
